Organism: Mus musculus

Ligands in cell-cell communication lists:
- Adipoq (Adiponectin): listed by ConnectomeDB2025, NicheNet v1; predicted; PMID 15210937
- [this receptor] (Cadherin-13): listed by Baccin 2020; membrane ligand; curators' verdict: correct; PMID 20190755

Receptor: Cdh13
Protein name: Cadherin-13